# Nav1.6 voltage-gated sodium channel complex, SCN3B-SCN4B variant
Organism: Homo sapiens
Complex Portal accession: CPX-8675
Assembly: Heterotrimer

Voltage-gated sodium (Nav) channel required for the initiation and transmission of electrical impulses and carries Na+ inward across an excitable membrane. SNCA8 channels are found primarily in the central nervous system.

Properties: The heterotrimeric channel consists of a single pore-forming alpha subunit, a non-covalently linked beta1 or beta3 subunit, and a covalently disulfide-linked beta2 or beta4 subunit. The alpha-subunit has 24 transmembrane segments organized into four domains, each of which contains 6 segments (S1-S6). The first four segments (S1-S4) of each domain form the voltage-sensor domain, and S5, S6 and the pore-loop between them form the central pore through which Na+ ions travel down their electrochemical gradient..The intracellular ends of the four pore-lining S6 helices form an activation gate at the intracellular surface of the membrane whilst the loop connecting domains III and IV forms an inactivation gate.

Gene Ontology: voltage-gated sodium channel complex (GO:0001518); membrane depolarization during action potential (GO:0086010); voltage-gated sodium channel activity (GO:0005248)

Components:
SCN4B (Sodium channel regulatory subunit beta-4, UniProt Q8IWT1), 1 copy
SCN3B (Sodium channel regulatory subunit beta-3, UniProt Q9NY72), 1 copy
SCN8A (Sodium channel protein type 8 subunit alpha, UniProt Q9UQD0), 1 copy

Disease: A disorder characterized by markedly delayed cognitive and motor development, attention deficit disorder, and cerebellar ataxia. Features include bilateral esophoria, strabismatic amblyopia, unsustained gaze evoked nystagmus on horizontal gaze, ataxic gait, dysmetria in the upper limbs and dysarthria, with normal strength, tone, and reflexes [MONDO:0013680].; A form of epilepsy characterized by frequent tonic seizures or spasms beginning in infancy with a specific EEG finding of suppression-burst patterns, characterized by high-voltage bursts alternating with almost flat suppression phases. Patients may progress to West syndrome, which is characterized by tonic spasms with clustering, arrest of psychomotor development, and hypsarrhythmia on EEG. DEE13 is a severe form consisting of early-onset seizures, features of autism, intellectual disability, ataxia, and sudden unexplained death in epilepsy.[MONDO:0100062].; A rare, genetic movement disorder characterized by autosomal dominant, adult-onset, slowly progressive, multifocal, cortical myoclonus. Patients present somatosensory-evoked, brief, jerky, involuntary movements in the face, arms and legs, associated in most of cases with sustained, multiple, sudden falls without loss of consciousness. Seizures or other neurological deficits, aside from mild cerebellar ataxia late in the course of the illness, are absent [MONDO:0013981].
Rhea reactions: RHEA:34963
Reactome: R-HSA-443632
Evidence: biological system reconstruction evidence based on paralogy evidence used in manual assertion (ECO:0005546)
References: PMID 22473783, PMID 22992729, PMID 36823201